enhancer of zeste 2 polycomb repressive complex 2 subunit
Class: enzyme
Family: Histone methyltransferases (HMTs)
Genes: human EZH2; mouse Ezh2; rat Ezh2

Ligands:
1. Approved drug: tazemetostat (inhibitor, inhibition; pIC50 8.0; human; PMID 23620515)
2. Approved drug: valemetostat (inhibitor, inhibition; pIC50 8.3; human; PMID 28741798)
3. Approved drug: zeprumetostat (inhibitor, inhibition; pIC50 8.4; human)
4. Approved drug: zeprumetostat (inhibitor, inhibition; pIC50 8.2; human)
5. Approved drug: zeprumetostat (inhibitor, inhibition; pIC50 9.1; human; PMID 34503063)
6. CPI-1205 (inhibitor, inhibition, selective; pIC50 8.7; human; PMID 27739677)
7. EBI-2511 (inhibitor, inhibition; pIC50 8.1; human; PMID 29456795)
8. EI1 (inhibitor, inhibition; pIC50 8.0; human; PMID 23236167)
9. EPZ005687 (inhibitor, inhibition, selective; pKi 7.6; human; PMID 23023262)
10. EPZ011989 (inhibitor, inhibition, selective; pKi 8.5; human; PMID 26005520)
11. GSK126 (inhibitor, inhibition, selective; pIC50 8.0; human; PMID 23051747, 22904200)
12. GSK343 (inhibitor, inhibition; pIC50 8.4; human; PMID 24900432)
13. JQEZ5 (inhibitor, inhibition, selective; pIC50 8.0; human; PMID 27135738)
14. SKLB-03220 (inhibitor, inhibition; pIC50 8.8; human; PMID 36692394)
15. UNC1999 (inhibitor, inhibition; pIC50 8.7; human; PMID 23614352)
16. compound 15a [PMID: 36642961] (inhibitor, inhibition; pIC50 6.6; human; PMID 36642961)
17. mevrometostat (inhibitor, inhibition; pKi 10.0; human; PMID 29211475)
18. tulmimetostat (inhibitor, inhibition; pIC50 10.7; human)
19. tulmimetostat (inhibitor, inhibition; pKi 11.0; human)